Candidate Homo sapiens genes, from OCR of the figure and alias matching: TGFA, EGFR, DUOX1, SP1, MUC5AC

Caption: Schematic illustration of the NE-stimulated signaling pathways leading to MUC1 and MUC5AC gene expression in airway epithelial cells. The question mark indicates the unknown identity of the cell surface receptor that binds to NE.
Paper: The Signaling Pathway Involved in Neutrophil Elastase–Stimulated MUC1 Transcription. Ippei Kuwahara, et al. Am J Respir Cell Mol Biol. 2007 Dec;37(6):691-698. PMC2219551, Figure 7.
Pathway figure: Signaling Pathway Involved in Neutrophil Elastase–Stimulated MUC1 Transcription
